Proposed pathway for fatty acid lifecycle of Phaeodactylum tricornutum
The life cycle of fatty acids in oleaginous stramenopiles: from synthesis to maturation and beyond. Yannick Sérès, et al. BMC Plant Biol. 2026;26(NA). PMC13235166, F6

Proposed pathway for fatty acid lifecycle of Phaeodactylum tricornutum. Created with biorender (https://www.biorender.com)
